Redundant pathways of Asn-tRNAAsnsynthesis in D
Transfer RNA-dependent amino acid biosynthesis: An essential route to asparagine formation. Bokkee Min, et al. Proc Natl Acad Sci U S A. 2002 Mar 5;99(5):2678-2683. PMC122407, Figure 1

Redundant pathways of Asn-tRNAAsnsynthesis in D. radiodurans. Shown are the direct pathway (top half of diagram) and the transamidation pathway (bottom half of diagram).

Possible Homo sapiens genes, matched automatically to the figure's text: WDTC1, MFAP1
